Organism: Mammalia
Source: CORUM 5.0

Subunits:
1. CCND1
2. CDK4
3. CDKN1A

Complex: CCND1-CDK4-CDKN1A complex